Organism: Bacillus thuringiensis (strain Al Hakam)

Sub-pathway: (R)-pantoate from 3-methyl-2-oxobutanoate
Step 1 of 2: 3-methyl-2-oxobutanoate hydroxymethyltransferase, gene panB (BALH_1392), UniProt A0RBZ2, EC 2.1.2.11
  (6R)-5,10-methylene-5,6,7,8-tetrahydrofolate + 3-methyl-2-oxobutanoate + H2O = 2-dehydropantoate + (6S)-5,6,7,8-tetrahydrofolate [RHEA:11824]
  Cofactors: Mg(2+)
  Location: Cytoplasm
  Evidence for the pathway: by sequence model

Sub-pathway: beta-alanine from L-aspartate
Step 1 of 1: Aspartate 1-decarboxylase, gene panD (BALH_1394), UniProt A0RBZ4, EC 4.1.1.11
  L-aspartate + H(+) = beta-alanine + CO2 [RHEA:19497]
  Cofactors: pyruvate
  Location: Cytoplasm
  Evidence for the pathway: by sequence model

Sub-pathway: (R)-pantothenate from (R)-pantoate and beta-alanine
Step 1 of 1: Pantothenate synthetase, gene panC (BALH_1393), UniProt A0RBZ3, EC 6.3.2.1
  (R)-pantoate + beta-alanine + ATP = (R)-pantothenate + AMP + diphosphate + H(+) [RHEA:10912]
  Location: Cytoplasm
  Function: Catalyzes the condensation of pantoate with beta-alanine in an ATP-dependent reaction via a pantoyl-adenylate intermediate.
  Evidence for the pathway: by sequence model

Pathway: (R)-pantothenate biosynthesis (cofactor biosynthesis) in Bacillus thuringiensis (strain Al Hakam).
